Receptor: OXGR1
Organism: Homo sapiens
Protein name: 2-oxoglutarate receptor 1

Ligands in cell-cell communication lists:
1. Oxoglutaric acid: listed by MEBOCOST, MetaLinksDB; metabolite receptor; metabolite activation; metabolite binding; score 949
2. AGT (Angiotensinogen): listed by NicheNet v1; predicted
3. APLN (Apelin): listed by NicheNet v1; predicted
4. Adenosine: listed by MetaLinksDB; metabolite activation; score 980
5. C5 (Complement C5): listed by NicheNet v1; predicted
6. CCL19 (C-C motif chemokine 19): listed by NicheNet v1; predicted
7. CCL20 (C-C motif chemokine 20): listed by NicheNet v1; predicted
8. CCL21 (C-C motif chemokine 21): listed by NicheNet v1; predicted
9. CCL25 (C-C motif chemokine 25): listed by NicheNet v1; predicted
10. CCL27 (C-C motif chemokine 27): listed by NicheNet v1; predicted
11. CCL28 (C-C motif chemokine 28): listed by NicheNet v1; predicted
12. CCL5 (C-C motif chemokine 5): listed by NicheNet v1; predicted
13. CORT (Cortistatin): listed by NicheNet v1; predicted
14. CXCL10 (C-X-C motif chemokine 10): listed by NicheNet v1; predicted
15. CXCL11 (C-X-C motif chemokine 11): listed by NicheNet v1; predicted
16. CXCL12 (Stromal cell-derived factor 1): listed by NicheNet v1; predicted
17. CXCL13 (C-X-C motif chemokine 13): listed by NicheNet v1; predicted
18. CXCL16 (C-X-C motif chemokine 16): listed by NicheNet v1; predicted
19. CXCL2 (C-X-C motif chemokine 2): listed by NicheNet v1; predicted
20. CXCL3 (C-X-C motif chemokine 3): listed by NicheNet v1; predicted
21. CXCL5 (C-X-C motif chemokine 5): listed by NicheNet v1; predicted
22. CXCL6 (C-X-C motif chemokine 6): listed by NicheNet v1; predicted
23. CXCL9 (C-X-C motif chemokine 9): listed by NicheNet v1; predicted
24. GAL (Galanin peptides): listed by NicheNet v1; predicted
25. GLUD1 (Glutamate dehydrogenase 1, mitochondrial): listed by Pavlicev 2017
26. GLUD2 (Glutamate dehydrogenase 2, mitochondrial): listed by Pavlicev 2017
27. IDH1 (Isocitrate dehydrogenase [NADP] cytoplasmic): listed by Pavlicev 2017
28. IDH2 (Isocitrate dehydrogenase [NADP], mitochondrial): listed by Pavlicev 2017
29. INSL5 (Insulin-like peptide INSL5): listed by NicheNet v1; predicted
30. NPY (Pro-neuropeptide Y): listed by NicheNet v1; predicted
31. PDYN (Proenkephalin-B): listed by NicheNet v1; predicted
32. PENK (Proenkephalin-A): listed by NicheNet v1; predicted
33. PF4 (Platelet factor 4): listed by NicheNet v1; predicted
34. PMCH (Pro-MCH): listed by NicheNet v1; predicted
35. PNOC (Prepronociceptin): listed by NicheNet v1; predicted
36. POMC (Pro-opiomelanocortin): listed by NicheNet v1; predicted
37. PPBP (Platelet basic protein): listed by NicheNet v1; predicted
38. PPY (Pancreatic polypeptide prohormone): listed by NicheNet v1; predicted
39. PYY (Peptide YY): listed by NicheNet v1; predicted
40. RLN3 (Relaxin-3): listed by NicheNet v1; predicted
41. SAA1 (Serum amyloid A-1 protein): listed by NicheNet v1; predicted
42. SST (Somatostatin): listed by NicheNet v1; predicted